Pathway figure: Interactions between immune cells and the intestinal tumor microenvironment
Paper: From neuro-immune command circuits to microbiota-mediated regulation in the gastrointestinal tumor microenvironment. Yuhan Chen, et al. Front Immunol. 2026 Jan 28;17(NA). PMC12891202, F2
Candidate Homo sapiens genes, from OCR of the figure and alias matching: TRPV1, CCL2, CCL3, NGF, CCR2, BDNF, GDNF, GFRA1, IL33, STAT3

Caption: Interactions between immune cells and the intestinal tumor microenvironment. (A) Tumor cells secrete inflammatory factors to activate transient receptor potential vanilloid 1 (TRPV1) neurons, thereby promoting Treg function via the CGRP-RAMP1 axis; Tregs also promote neuronal growth. (B) Tumor cells upregulate NGF expression via exosomal miR-21-5p, creating a pro-tumor environment. NGF also stimulates Schwann cell proliferation, accelerating tumor infiltration and metastasis. Additionally, Schwann cells activate the NF-κB pathway, inducing IL-8 secretion and promoting cancer progression. (C) Tumor cells secrete IL-1 to promote EGCs, which secrete GDNF to enhance cancer cell invasiveness by binding to the GFRα1 receptor. (D) TAMs secrete bFGF, driving Schwann cells to secrete IL-33, thereby inducing macrophage M2 polarization. (E) Tumor cells hijack IL-22 secreted by ILC3s through factors like IL-6, leading to abnormal STAT3 activation and promoting tumor growth. (F) Tumor-secreted factors such as NGF and GDNF enhance the inhibitory effects of MDSCs, which suppress immune cell function via cAMP-PKA signaling
